Caption: Metabolic formation of cysteine. Methionine, an essential amino acid obtained through diet, is converted via an enzymatic pathway to the thiol-containing amino acid cysteine. This pathway includes the vitamin B6-dependent enzymes cystathionine beta-synthase (CBS) and cystathionine gamma-lyase (CSE). N-acetylcysteine (NAC), a cysteine analogue also available in the diet, is deacylated to cysteine primarily in the kidneys. Cysteine may be further converted to the ubiquitious antioxidant glutathione (GSH) or enzymatically converted into the vasoactive molecule H2S via CBS
Paper: The antihypertensive effect of cysteine. Sudesh Vasdev, et al. Int J Angiol. 2009 Spring;18(1):7-21. PMC2721729, F2
Pathway figure: Metabolic formation of cysteine
